a nascent peptidoglycan with (L-alanyl-gamma-D-glutamyl-meso-2,6-diaminopimelate) tripeptide (cpd34926) in ModelSEED biochemistry

formula C89H141N6O26P2R, charge -4; SMILES *O[C@H]1[C@H](O)[C@@H](NC(C)=O)[C@H](O[C@H]2[C@H](O[C@H](C)C(=O)N[C@@H](C)C(=O)N[C@H](CCC(=O)N[C@@H](CCC[C@@H]([NH3+])C(=O)[O-])C(=O)[O-])C(=O)[O-])[C@@H](NC(C)=O)[C@@H](OP(=O)([O-])OP(=O)([O-])OC/C=C(/C)CC/C=C(/C)CC/C=C(/C)CC/C=C(/C)CC/C=C(/C)CC/C=C(/C)CC/C=C(/C)CC/C=C(/C)CC/C=C(\C)CC/C=C(\C)CCC=C(C)C)O[C@@H]2CO)O[C@@H]1CO

MetaCyc CPD-17968

Formed in:
- H2O + CPD-17926 <=> D-Alanine + a nascent peptidoglycan with (L-alanyl-gamma-D-glutamyl-meso-2,6-diaminopimelate) tripeptide (rxn44409)
Consumed in:
- a nascent peptidoglycan with (L-alanyl-gamma-D-glutamyl-meso-2,6-diaminopimelate) tripeptide <=> H+ + Bactoprenyl diphosphate + GlcNAc-1,6-anhydro-MurNAc- (L-alanyl-gamma-D-glutamyl-meso-2,6-diaminopimelate) tripeptide (rxn45789)